Automatic matches of the figure's words to Homo sapiens gene names (unchecked): APC, XIAP, CTNNB1, MTOR, BAX, CCND1, LRP6, LRP5

Caption: Effects of herbal medicine on the intrinsic pathway of apoptosis.
Paper: Apoptosis Exerts a Vital Role in the Treatment of Colitis-Associated Cancer by Herbal Medicine. Ruimin Tian, et al. Front Pharmacol. 2020;11:438. PMC7199713, F1
Pathway figure: Herbal medicine on the intrinsic pathway of apoptosis
